ambrisentan
Sus scrofa, Comparative Toxicogenomics Database, MeSH C467894

Ambrisentan results in decreased expression of mRNA:
- EDN1, EDNRA, IL1B, IL6, NOS3, TNF (PMID 16364719)

Ambrisentan results in decreased expression of protein:
- EDN1 (PMID 16364719)
